Organism: Homo sapiens
Category: Drug Action

Compounds and other labels in the diagram
Chlormerodrin

Pathway: Chlormerodrin Drug Metabolism Action Pathway (PW144652)